Folate metabolism in an organism that the file does not name
Subsystem of OptFlux repository model iFF708, a genome-scale metabolic model of an organism that the file does not name. It holds 18 reactions.

- GTP -> formate + 7,8-dihydroneopterin 3'-triphosphate in the cytosol. GTP cyclohydrolase 1, no gene assigned.
- 7,8-dihydroneopterin 3'-triphosphate -> diphosphate + 7,8-dihydroneopterin 3'-phosphate in the cytosol. Dihydroneopterin triphosphate pyrophosphorylase, no gene assigned.
- 7,8-dihydroneopterin 3'-phosphate -> phosphate + 7,8-dihydroneopterin in the cytosol. ATPase GET3, no gene assigned.
- 7,8-dihydroneopterin -> 2-amino-6-(hydroxymethyl)-7,8-dihydropteridin-4-ol + glycolaldehyde in the cytosol. Dihydroneopterin aldolase, no gene assigned.
- 4-aminobenzoate + 2-amino-6-(hydroxymethyl)-7,8-dihydropteridin-4-ol -> dihydropteroate in the cytosol. Dihydropteroate synthase, no gene assigned.
- L-glutamate + ATP + dihydropteroate -> ADP + phosphate + dihydrofolate in the cytosol. Dihydrofolate synthase, no gene assigned.
- NADPH + dihydrofolate -> tetrahydrofolate + NADP(+) in the cytosol. Dihydrofolate reductase, no gene assigned.
- L-glutamate + ATP + tetrahydrofolate <-> ADP + tetrahydrofolyl-(Glu)n + phosphate in the cytosol. Probable folylpolyglutamate synthase, no gene assigned.
- L-glutamate + ATP + tetrahydrofolate <-> ADP + tetrahydrofolyl-(Glu)n + phosphate in the cytosol. Folylpolyglutamate synthase, no gene assigned.
- L-glutamate + ATP + tetrahydrofolate <-> ADP + tetrahydrofolyl-(Glu)n + phosphate in the cytosol. Folylpolyglutamate synthase, no gene assigned.
- ATP + 2-amino-6-(hydroxymethyl)-7,8-dihydropteridin-4-ol -> (2-amino-4-hydroxy-7,8-dihydropteridin-6-yl)methyl trihydrogen diphosphate + AMP in the cytosol. 2-amino-4-hydroxy-6-hydroxymethyldihydropteridine pyrophosphokinase, no gene assigned.
- 4-aminobenzoate + (2-amino-4-hydroxy-7,8-dihydropteridin-6-yl)methyl trihydrogen diphosphate -> diphosphate + dihydropteroate in the cytosol. Dihydropteroate synthase, no gene assigned.
- 7,8-dihydroneopterin 3'-triphosphate -> 3 phosphate + 7,8-dihydroneopterin in the cytosol. Alkaline phosphatase, no gene assigned.
- ATP + 10-formyltetrahydrofolate -> ADP + 5-methyltetrahydrofolate + phosphate in the mitochondria. 5-formyltetrahydrofolate cyclo-ligase, no gene assigned.
- ATP + 10-formyltetrahydrofolate -> ADP + 5-methyltetrahydrofolate + phosphate in the cytosol. 5-formyltetrahydrofolate cyclo-ligase, no gene assigned.
- L-glutamine + chorismate -> L-glutamate + 4-amino-4-deoxychorismate in the cytosol. Aminodeoxychorismate synthase, no gene assigned.
- 4-amino-4-deoxychorismate -> 4-aminobenzoate + pyruvate in the cytosol. Aminodeoxychorismate lyase, no gene assigned.
- NADPH + dihydrofolate -> NADP(+) + tetrahydrofolate in the mitochondria. Dihydrofolate reductase, no gene assigned.